Pathway: pentose phosphate pathway
Organism: Haemophilus influenzae (strain PittGG)

Class: Carbohydrate degradation

Sub-pathway: D-ribose 5-phosphate from D-ribulose 5-phosphate (non-oxidative stage)
Step 1 of 1: Ribose-5-phosphate isomerase A, gene rpiA (CGSHiGG_05560), UniProt A5UGX5, EC 5.3.1.6
  aldehydo-D-ribose 5-phosphate = D-ribulose 5-phosphate [RHEA:14657]
  Evidence for the pathway: by sequence model

Sub-pathway: D-glyceraldehyde 3-phosphate and beta-D-fructose 6-phosphate from D-ribose 5-phosphate and D-xylulose 5-phosphate (non-oxidative stage)
Step 2 of 3: Transaldolase, gene tal (CGSHiGG_09285), UniProt A5UIP9, EC 2.2.1.2
  D-sedoheptulose 7-phosphate + D-glyceraldehyde 3-phosphate = D-erythrose 4-phosphate + beta-D-fructose 6-phosphate [RHEA:17053]
  Location: Cytoplasm
  Function: Transaldolase involved in the non-oxidative phase in the pentose phosphate pathway. Catalyzes the reversible conversion of sedoheptulose-7-phosphate and D-glyceraldehyde 3-phosphate into erythrose-4-phosphate and beta-D-fructose 6-phosphate. Transaldolase is important for the balance of metabolites in the pentose-phosphate pathway.
  Evidence for the pathway: by sequence model
